MNXR201245: reaction in the MetaNetX namespace

Reaction: 4-methylsulfanylbutyl isothionate (MNXM125374) + H(+) (MNXM1) + sulfate (MNXM58) = (Z)-4-methylsulfanylbutyl-N-(sulfonatooxy)methanimidothioate (MNXM164101)
Mass and charge balanced.
Compounds:
- 4-methylsulfanylbutyl isothionate (MNXM125374; chebi:180130), C6H11NS2, charge 0, SMILES CSCCCCN=C=S
- H(+) (MNXM1; mnx:PROTON), H, charge 1, SMILES [H+]
- sulfate (MNXM58; chebi:16189), O4S, charge -2, SMILES O=S(=O)([O-])[O-]
- (Z)-4-methylsulfanylbutyl-N-(sulfonatooxy)methanimidothioate (MNXM164101; chebi:183222), C6H12NO4S3, charge -1, SMILES CSCCCC/C([S-])=[NH+]/OS(=O)(=O)[O-]

The same reaction in each source database:
- Rhea 69324: (Z)-4-methylsulfanylbutyl-N-(sulfonatooxy)methanimidothioate = 4-methylsulfanylbutyl isothionate + sulfate + H(+)
